columbin
Mus musculus, Comparative Toxicogenomics Database, MeSH C062514

Columbin results in increased activity of protein:
- Gpt (PMID 32162908)

Interactions in context:
- Ketoconazole inhibits the reaction [columbin results in increased activity of GPT protein] (PMID 32162908)

Effects on cell and tissue processes:
- columbin results in increased L-aspartate:2-oxoglutarate aminotransferase activity, in Serum (PMID 32162908)
- Ketoconazole inhibits the reaction [columbin results in increased L-aspartate:2-oxoglutarate aminotransferase activity], in Serum (PMID 32162908)
